H2AC7
Type: protein
Organism: Homo sapiens
Identifier: P20671
Protein name: Histone H2A type 1-D

Curated causal relations that act on it:
DZIP3 (E3 ubiquitin-protein ligase DZIP3) up-regulates the activity of H2AC7 by monoubiquitination at Lys119 (IQAVLLPkKTESHHK).
  Evidence (PMID 18206970; Homo sapiens, HEK-293 cell): 2A-HUB catalyzes monoubiquitination of H2A at lysine 119, functioning as a combinatoric component of the repression machinery required for specific gene regulation programs. Thus, 2A-HUB mediates a selective repression of a specific set of chemokine genes in macrophages, critically modulating migratory responses to TLR activation. H2A monoubiquitination acts to prevent FACT recruitment at the transcriptional promoter region, blocking RNA polymerase II release at the early stage of elongation.

SLBP (Histone RNA hairpin-binding protein) increases the expression of H2AC7 by translation regulation.
  Evidence (PMID 19155325; Homo sapiens, U2-OS cell): Synthesis of mature histone mRNA requires only a single processing reaction: an endonucleolytic cleavage between a conserved stem-loop and a purine-rich downstream element to form the 3' end. The stem-loop binding protein (SLBP) is required for processing, and following processing, histone mRNA is transported to the cytoplasm, where SLBP participates in translation of the histone mRNA We used radiolabeled probes generated by PCR targeting the open reading frame (ORF) to detect histones H2A, H2B, H3, H4, and H1 and used 7SK snRNA as a loading control (Fig. 2A). The abundance of histone H2A, H2B, H3, and H4 mRNAs is reduced to 37% to 70% of control levels in the SLBP knockdown cells when compared to the C2 control.